2-Formyl-1-indanone (cpd04854) in ModelSEED biochemistry

formula C10H7O2, charge -1, mass 160.0; SMILES O=C[C-]1Cc2ccccc2C1=O; InChIKey FUPBKAOJZPDZOV-UHFFFAOYSA-N

KEGG C07719; MetaCyc 2F1INDANONE

Consumed in:
- Pyruvate + H+ + 2-Formyl-1-indanone => H2O + 2-Hydroxy-4-(1-oxo-1,3-dihydro-2H-inden-2-ylidene)-but-2-enoic acid (rxn03827)
- O2 + 2 H+ + 2 2-Formyl-1-indanone => 2 CO2 + 2 Indanone (rxn03829)